# LORETI_SUCROSE_ANOXIC-SEEDLING_UP

Organism: Arabidopsis thaliana
Source: PlantGSEA

Enhanced-sucrose on the anoxic response of Arabidopsis seedlings (Table S 3 PubmedID:15734908)

Genes (50):
ACHT5, AT1G14200, AT1G53540, AT1G54050, AT1G59860, AT1G61100, AT1G72820, AT1G75180, AT2G20670, AT2G29500, AT3G19680, AT3G59940, AT4G10910, AT4G12690, AT4G14500, AT5G03230, AT5G10695, AT5G22920, AT5G51440, AT5G62280, AT5G64110, ATHSP22.0, BPC1, bZIP1, CNI1,
CYP81D8, DIN2, ERD10, EXGT-A3, EXL5, EXO, FRA8, HSP17.4, HSP17.6II, HSP70T-2, KCS12, KCS19, MDHAR, MIPS2, MSRB7, PAR1, sks5, SPS2F, SWEET12, SZF1, TBL25, TMK1, UGT73B2, WRKY33, XTH30

Collection: Literature
